MNXR164860: reaction in the MetaNetX namespace

Reaction: 3-hydroxy-3-[(2S,3R)-3-hydroxybutan-2-yl]pentanedioyl-[PedI polyketide synthase] (MNXM743982) = (2E)-3-[(2R,3R)-3-hydroxybutan-2-yl]pent-2-enedioyl-[PedI polyketide synthase] (MNXM743983) + H2O (WATER)
Mass and charge balanced.
EC numbers: 4.2.1.ca

The same reaction in each source database:
- MetaCyc RXN-20500: 3-hydroxy-3-[(2S,3R)-3-hydroxybutan-2-yl]pentanedioyl-[PedI polyketide synthase] => (2E)-3-[(2R,3R)-3-hydroxybutan-2-yl]pent-2-enedioyl-[PedI polyketide synthase] + H2O
